Pathway figure: Aberrant protein S-nitrosylation in ER stress-mediated insulin resistance
Paper: The manifold roles of protein S-nitrosylation in the life of insulin. Hua-Lin Zhou, et al. Nat Rev Endocrinol. ;18(2):111-128. PMC8889587, F6
Possible Homo sapiens genes, matched automatically to the figure's text: EIF2A, ATF4, CTSB, ATF6, ADA
Possible Mus musculus genes, matched automatically to the figure's text: Eif2a, Atf4, sno, Ctsb, Atf6, Ada

Caption: The UPR pathway is mediated by three transmembrane proteins: IRE1, PERK, and ATF6. Upon ER stress, 1) PERK dimerizes to activate its kinase, and phosphorylates eIF2α to decrease global protein translation, but selectively activates the translation of ATF4. PERK also phosphorylates NRF2. ATF4 and NRF2 initiate the transcription of genes involved in the antioxidant response and amino acid transport, thereby alleviating ER stress; 2) ATF-6α traffics from the ER to the Golgi, where it is proteolytically activated to release the cytosolic B-ZIP transcription factor domain of ATF-6α that translocates to the nucleus, where it acts as a transcriptional factor to upregulate UPR target gene expression to protect the cell from ER stress; 3) IRE1 dimerization and autophosphorylation activate its endoribonuclease activity, which is responsible for removing 26 nucleotides from the X box-binding protein 1 (XBP1) mRNA via an unconventional splicing event. Spliced Xbp-1 encodes a potent transcription factor of the basic-leucine zipper (B-ZIP) family, which induces ERAD proteins and chaperones. The ER protein quality control system includes protein re-folding apparatus (ER-resident folding chaperones), ERAD and autophagy. There are at least three mechanisms for how protein S-nitrosylation affects the UPR pathway and protein quality control systems in ER stress, eventually leading to IR. 1) S-nitrosylation of IRE1 prevents the generation of sXBP1 by inhibiting IRE1 endoribonuclease activity. 2) S-nitrosylation of the chaperone PDI inhibits its enzymatic activity, leading to accumulation of misfolded proteins. 3) S-nitrosylation of the lysosomal proteins HexB and CTSB inhibit these autophagy-related lysosomal enzymes, blocking autophagy. Although PEAK, BiP and UBE2D1 also can be S-nitrosylated in certain conditions or cell types, the link to IR remains unclear.
